(14S)-HDoHE (cpd48084) in ModelSEED biochemistry

formula C22H31O3, charge -1, mass 344.493; SMILES CC/C=C\C/C=C\C[C@H](O)/C=C/C=C\C/C=C\C/C=C\CCC(=O)[O-]; InChIKey ZNEBXONKCYFJAF-OUKOMXQNSA-M

Synonyms: (14S)-HDHA; (14S)-hydroxy-(4Z,7Z,10Z,12E,16Z,19Z)-docosahexaenoate; (4Z,7Z,10Z,12E,14S,16Z,19Z)-14-hydroxydocosa-4,7,10,12,16,19-hexaenoate; (4Z,7Z,10Z,12E,14S,16Z,19Z)-14-hydroxydocosahexaenoate

MetaCyc CPD-24606

Consumed in:
- O2 + Reduced flavin + (14S)-HDoHE <=> H2O + H+ + Flavin + 14(S),21(R)-diHDoHE (rxn57759)
- H2O + (14S)-HDoHE => 2 GSH + H+ + (14S)-hydroperoxy-(4Z,7Z,10Z,12E,16Z,19Z)-docosahexaenoate (rxn58957)